Module: GDP-Man biosynthesis, Man => GDP-Man
KEGG module M01015
Class: Pathway modules > Glycan metabolism > Nucleotide sugar biosynthesis

Reaction steps
Step 1: D-Mannose => D-Mannose 6-phosphate. ATP + D-Mannose <=> ADP + D-Mannose 6-phosphate (R01326, EC 2.7.1.1, 2.7.1.7); catalysed by hexokinase (HK, K00844). Genes: human HK1, HK2, HK3, HKDC1; budding yeast GLK1, EMI2, HXK1, HXK2, NGK1; Arabidopsis HXK3, HKL1, HXK2, ATHXK4, HXK1, HKL3.
Step 2: D-Mannose 6-phosphate => D-Mannose 1-phosphate. D-Mannose 6-phosphate <=> D-Mannose 1-phosphate (R01818, EC 5.4.2.8); catalysed by phosphomannomutase (manB, K01840), phosphomannomutase / phosphoglucomutase (pmm-pgm, K15778), mannose-1-phosphate guanylyltransferase / phosphomannomutase (K16881), phosphomannomutase (PMM, K17497). Genes: human PMM1, PMM2; budding yeast SEC53; Arabidopsis PMM; E. coli cpsG.
Step 3: D-Mannose 1-phosphate => GDP-mannose. GTP + D-Mannose 1-phosphate <=> Diphosphate + GDP-mannose (R00885, EC 2.7.7.13); catalysed by mannose-1-phosphate guanylyltransferase (GMPP, K00966), mannose-1-phosphate guanylyltransferase (manC, cpsB, K00971), mannose-1-phosphate guanylyltransferase / mannose-6-phosphate isomerase (algA, xanB, K16011), mannose-1-phosphate guanylyltransferase / phosphomannomutase (K16881). Genes: human GMPPB, GMPPA; budding yeast PSA1; Arabidopsis AT1G74910, AT2G04650, CYT1, AT3G55590, AT4G30570; E. coli cpsB.

Required orthologs, block by block
Step 1: hexokinase (HK, K00844)
Step 2: [[phosphomannomutase (PMM, K17497) or phosphomannomutase (manB, K01840) or phosphomannomutase / phosphoglucomutase (pmm-pgm, K15778)], then [mannose-1-phosphate guanylyltransferase (GMPP, K00966) or mannose-1-phosphate guanylyltransferase (manC, cpsB, K00971) or mannose-1-phosphate guanylyltransferase / mannose-6-phosphate isomerase (algA, xanB, K16011)]] or mannose-1-phosphate guanylyltransferase / phosphomannomutase (K16881)

Logical definition
K00844 (((K17497,K01840,K15778) (K00966,K00971,K16011)),K16881)

Organisms with the complete set
  1333 genomes: Animals 817, Fungi 203, Plants 174, Bacteria 67, Protists 44, Other 28
  Including Homo sapiens (human), Mus musculus (house mouse), Drosophila melanogaster (fruit fly), Caenorhabditis elegans (nematode), Saccharomyces cerevisiae (budding yeast), Arabidopsis thaliana (thale cress)

Pathways
  Fructose and mannose metabolism (map00051)
  Amino sugar and nucleotide sugar metabolism (map00520)
  Metabolic pathways (map01100)
  Biosynthesis of nucleotide sugars (map01250)

References
  Kuettel S et al. The de novo and salvage pathways of GDP-mannose biosynthesis are both sufficient for the growth of bloodstream-form Trypanosoma brucei. Mol Microbiol 84:340-51 (2012) doi:10.1111/j.1365-2958.2012.08026.x
